THAP7-AS1 (Homo sapiens): relations recorded in Comparative Toxicogenomics Database
This database curates links between chemicals and genes. Its gene-to-gene pairs are inferred by rule, often only because both genes are linked to the same chemical, so the cited papers may not show a direct effect.

THAP7-AS1 has its expression controlled by INS [PMID 28628672].
THAP7-AS1 is affected by 3-isobutyl-1-methyl-7H-xanthine [PMID 28628672]; bisphenol A [PMID 28628672]; bisphenol F [PMID 28628672]; cisplatin [PMID 27392435]; dexamethasone [PMID 28628672]; indometacin [PMID 28628672]; valproic acid [PMID 29154799].